Compound: Quizalofop
KEGG compound C18763

[Properties]
* Formula: C17H13ClN2O4
* Exact mass: 344.0564
* Mol weight: 344.75

[Classification]
* Pesticides > Pesticides > Herbicides > Phenoxy herbicides

[Cross-references]
* CAS: 76578-12-6
* PubChem: 124489437
* ChEBI: 81943
